EC 1.2.1.22: lactaldehyde dehydrogenase (BRENDA) (part 1 of 2)
Reaction: (S)-lactaldehyde + NAD+ + H2O = (S)-lactate + NADH + H+
Class: Oxidoreductases > Acting on the aldehyde or oxo group of donors > With NAD+ or NADP+ as acceptor
Synonyms: ALD, AldA, aldehyde dehyrogenase, ALDH, AN0544, AvLADH, dehydrogenase, lactaldehyde, L-lactaldehyde dehydrogenase, L-lactaldehyde:NAD oxidoreductase, Lactaldehyde dehydrogenase, LADH, MJ1411, More, NAD-dependent lactaldehyde dehydrogenase, nicotinamide adenine dinucleotide (NAD)-linked dehydrogenase, PsLADH, SSO3117
BRENDA pathways: L-lactaldehyde degradation; degradation of pentoses; non-pathway related; propanol degradation
KEGG pathways: Biosynthesis of secondary metabolites; Chloroalkane and chloroalkene degradation; Glycolysis / Gluconeogenesis; Glyoxylate and dicarboxylate metabolism; Methane metabolism; Microbial metabolism in diverse environments; Pyruvate metabolism
MetaCyc pathways: 4-nitrotoluene degradation I; D-arabinose degradation II; L-lactaldehyde degradation (aerobic); L-rhamnose degradation II; ethanol degradation II; ethanol degradation III; ethanol degradation IV; ethylene glycol degradation; formaldehyde oxidation IV (thiol-independent); hypotaurine degradation; isopropylamine degradation; lactate biosynthesis (archaea); methanol oxidation to carbon dioxide; methylglyoxal degradation V; methylglyoxal degradation VI; methylglyoxal degradation VII

Protein:
- Escherichia coli, Saccharomyces cerevisiae, Bacillus subtilis, Leishmania major, Trypanosoma brucei, Trypanosoma cruzi, Azotobacter vinelandii, Azotobacter vinelandii NBRC 102612 [Hacking 1976, Inoue 1985, Baldoma 1988, Willetts 1970, Rodriguez-Zavala 2006, Greig 2009, Rodriguez-Zavala 2008, Watanabe 2008]
- constitutive mutant; Escherichia coli [Sridhara 1969]
- inducible under aerobic conditions; Escherichia coli [Cocks 1974, Baldoma 1987]
- lactaldehyde dehydrogenase and glycolaldehyde dehydrogenase are functions of the same protein; Escherichia coli [Caballero 1983]
- A0A1U8QKS3; Aspergillus nidulans, Aspergillus nidulans ATCC 38163 [MacCabe 2021b]
- ALD5 (A3LNE3), ALD2 (A3M013); Scheffersomyces stipitis [Watanabe 2008]
- aldA (P25553); Escherichia coli [Di Costanzo 2006, Wu 2016a, Wu 2016b]
- ANIA_00544 (Q5BFY6) (Aspergillus nidulans); Aspergillus nidulans, Aspergillus nidulans ATCC 38163, Aspergillus nidulans CBS 112.46, Aspergillus nidulans FGSC A4, Aspergillus nidulans M139, Aspergillus nidulans NRRL 194 [MacCabe 2021a]
- dopDH (Q97UA1) (2,5-dioxopentanoate dehydrogenase, cf. EC 1.2.1.26); Saccharolobus solfataricus, Saccharolobus solfataricus P2 [Wolf 2016]
- MJ1411 (Q58806); Methanocaldococcus jannaschii [Grochowski 2006]

Natural substrates and products:
- the enzyme shows NAD+-dependent l-lactaldehyde dehydrogenase activity in the methylglyoxyl metabolism, metabolizing methylglyoxal via methylglyoxal reductase and lactaldehyde dehydrogenase to L-lactate, overview; Trypanosoma brucei, Trypanosoma cruzi, Leishmania major, Leishmania major Friedlin [Greig 2009]
- (S)-lactaldehyde + NAD(P)+ + H2O -> (S)-lactate + NAD(P)H + 2 H+; Scheffersomyces stipitis [Watanabe 2008]
- (S)-lactaldehyde + NAD+ + H2O -> (S)-lactate + NADH + 2 H+; Trypanosoma brucei, Trypanosoma cruzi, Leishmania major, Leishmania major Friedlin, Azotobacter vinelandii, Azotobacter vinelandii NBRC 102612, Escherichia coli, Saccharolobus solfataricus, Saccharolobus solfataricus P2, Aspergillus nidulans, Aspergillus nidulans ATCC 38163, Aspergillus nidulans CBS 112.46, Aspergillus nidulans FGSC A4, Aspergillus nidulans M139, Aspergillus nidulans NRRL 194 [Greig 2009, Watanabe 2008, Wu 2016b, Wolf 2016, MacCabe 2021a]
- (S)-lactaldehyde + NAD+ -> (S)-lactate + NADH (aerobic metabolism of fucose); Escherichia coli [Caballero 1983]
- (S)-lactaldehyde + NAD+ -> (S)-lactate + NADH (catabolism of L-threonine via amino acetone and methylglyoxal); Bacillus subtilis [Willetts 1970]
- (S)-lactaldehyde + NAD+ -> (S)-lactate + NADH (essential for catabolism of 1,2-propanediol); Escherichia coli [Sridhara 1969]
- (S)-lactaldehyde + NAD+ -> (S)-lactate + NADH (general role in aldehyde oxidation, involved in several metabolic pathways); Escherichia coli [Baldoma 1987]

Substrates and products:
- not: acetaldehyde, DL-glyceraldehyde, propionaldehyde, phenylpyruvate; Saccharomyces cerevisiae [Inoue 1985]
- not: acetaldehyde, formaldehyde, propionaldehyde, succinic semialdehyde; Escherichia coli [Baldoma 1987]
- oxidizes several aldehydes, e.g. L-glyceraldehyde, glycolaldehyde, methylglyoxal; Escherichia coli [Baldoma 1987]
- residue Asn286 of L-lactaldehyde dehydrogenase plays an important structure role to substrate identification. The wild-type enzyme is not active with D-glyceraldehyde, methylglyoxal, acetaldehyde, L-lactate, or benzaldehyde; Escherichia coli [Wu 2016b]
- specifically oxidizes L-lactaldehyde to L-lactate in presence of NAD+; Saccharomyces cerevisiae, Escherichia coli [Inoue 1985, Sridhara 1969]
- (R)-lactaldehyde + NAD+ + H2O -> (R)-lactate + NADH + 2 H+ (54% of the activity of L-lactaldehyde); Scheffersomyces stipitis [Watanabe 2008]
- (R)-lactaldehyde + NAD+ + H2O -> (R)-lactate + NADH + 2 H+ (75% of the activity of (S)-lactaldehyde); Scheffersomyces stipitis [Watanabe 2008]
- (R)-lactaldehyde + NAD+ + H2O -> (R)-lactate + NADH + 2 H+ (8.6% of the activity of (S)-lactaldehyde); Azotobacter vinelandii, Azotobacter vinelandii NBRC 102612 [Watanabe 2008]
- (S)-lactaldehyde + NAD+ + H2O -> (S)-lactate + NADH + 2 H+; Escherichia coli [Wu 2016a]
- (S)-lactaldehyde + NAD+ + H2O -> (S)-lactate + NADH + H+; Escherichia coli, Saccharomyces cerevisiae [Hacking 1976, Cocks 1974, Caballero 1983, Inoue 1985, Baldoma 1988, Sridhara 1969]
- (S)-lactaldehyde + NAD+ + H2O -> (S)-lactate + NADH + H+ (best substrate); Azotobacter vinelandii, Scheffersomyces stipitis, Azotobacter vinelandii NBRC 102612 [Watanabe 2008]
- (S)-lactaldehyde + NAD+ + H2O => (S)-lactate + NADH + H+; Escherichia coli, Bacillus subtilis [Baldoma 1987, Willetts 1970]
- (S)-lactaldehyde + NADP+ + H2O -> (S)-lactate + NADPH + 2 H+ (assay using NADP+); Saccharolobus solfataricus, Saccharolobus solfataricus P2 [Wolf 2016]
- acetaldehyde + NAD+ + H2O -> acetate + NADH + H+; Escherichia coli [Rodriguez-Zavala 2006]
- acetaldehyde + NAD+ + H2O -> acetate + NADH + H+ (25% activity compared to D-lactaldehyde); Methanocaldococcus jannaschii [Grochowski 2006]
- acetaldehyde + NAD+ -> acetate + NADH + H+; Aspergillus nidulans, Aspergillus nidulans ATCC 38163, Aspergillus nidulans CBS 112.46, Aspergillus nidulans FGSC A4, Aspergillus nidulans M139, Aspergillus nidulans NRRL 194 [MacCabe 2021a]
- acrylaldehyde + NAD+ + H2O -> acrylate + NADH (19% activity compared to D-lactaldehyde); Methanocaldococcus jannaschii [Grochowski 2006]
- benzaldehyde + NAD+ + H2O -> benzoate + NADH + H+; Escherichia coli [Rodriguez-Zavala 2006, Rodriguez-Zavala 2008]
- crotonaldehyde + NAD+ + H2O -> crotonate + NADH (84% activity compared to D-lactaldehyde); Methanocaldococcus jannaschii [Grochowski 2006]
- D-lactaldehyde + NAD+ + H2O -> D-lactate + NADH + H+; Methanocaldococcus jannaschii [Grochowski 2006]
- D-lactaldehyde + NAD+ + H2O -> D-lactate + NADH + H+ (0.2% the activity of L-lactaldehyde reduction); Saccharomyces cerevisiae [Inoue 1985]
- D-lactaldehyde + NAD+ + H2O -> D-lactate + NADH + H+ (56% the rate of L-lactaldehyde reduction); Bacillus subtilis [Willetts 1970]
- DL-glyceraldehyde + NAD+ + H2O -> glycerate + NADH (97% activity compared to D-lactaldehyde); Methanocaldococcus jannaschii [Grochowski 2006]
- formaldehyde + NAD+ + H2O -> formate + NADH (4% activity compared to D-lactaldehyde); Methanocaldococcus jannaschii [Grochowski 2006]
- glycoaldehyde + NAD+ + H2O -> glycolate + NADH + H+; Escherichia coli [Rodriguez-Zavala 2006]
- glycolaldehyde + NAD+ + H2O -> glycolate + NADH; Escherichia coli [Caballero 1983]
- glycolaldehyde + NAD+ + H2O -> glycolate + NADH (35% activity compared to D-lactaldehyde); Methanocaldococcus jannaschii [Grochowski 2006]
- glycolaldehyde + NAD+ + H2O -> glycolate + NADH + 2 H+; Azotobacter vinelandii, Scheffersomyces stipitis, Azotobacter vinelandii NBRC 102612 [Watanabe 2008]
- glycolaldehyde + NAD+ + H2O => glycolate + NADH; Escherichia coli [Baldoma 1987]
- L-glyceraldehyde + NAD+ + H2O => L-glycerate + NADH; Escherichia coli [Baldoma 1987]
- L-lactaldehyde + NAD+ + H2O -> L-lactate + NADH + H+; Escherichia coli [Di Costanzo 2006]
- methylglyoxal + NAD+ + H2O => pyruvate + NADH; Escherichia coli [Baldoma 1987]
- p-methoxybenzaldehyde + NAD+ + H2O -> p-methoxybenzoate + NADH + H+; Escherichia coli [Rodriguez-Zavala 2008]
- p-nitrobenzaldehyde + NAD+ + H2O -> p-nitrobenzoate + NADH + H+; Escherichia coli [Rodriguez-Zavala 2008]
- phenylacetaldehyde + NAD+ + H2O -> phenylacetate + NADH + H+; Escherichia coli [Rodriguez-Zavala 2006]
- propionaldehyde + NAD+ + H2O -> propionate + NADH (187% activity compared to D-lactaldehyde); Methanocaldococcus jannaschii [Grochowski 2006]
- propionaldehyde + NAD+ + H2O -> propionate + NADH + H+; Escherichia coli [Rodriguez-Zavala 2006, Rodriguez-Zavala 2008]
- propionaldehyde + NADP+ + H2O -> propionate + NADPH + H+ (ALD wild-type only uses NAD+. F180T mutation renders an enzyme with the ability to use NADP+); Escherichia coli [Rodriguez-Zavala 2008]

Cofactors:
- NADP+ can not substitute for NAD+; Saccharomyces cerevisiae, Escherichia coli [Inoue 1985, Sridhara 1969]
- no activity with NADP+; Azotobacter vinelandii [Watanabe 2008]
- the negatively charged carboxylate group of E179 destabilizes the binding of the 2'-phosphate group of NADPH sterically and electrostatically, thereby accounting for the lack of enzyme activity with this cofactor; Escherichia coli [Di Costanzo 2006]
- NAD+; Escherichia coli, Saccharomyces cerevisiae, Bacillus subtilis, Azotobacter vinelandii, Scheffersomyces stipitis, Aspergillus nidulans [Hacking 1976, Cocks 1974, Caballero 1983, Inoue 1985, Baldoma 1988, Sridhara 1969, Willetts 1970, Rodriguez-Zavala 2006, Watanabe 2008, Wu 2016a, Wu 2016b, MacCabe 2021a]
- NAD+ (ALD only uses NAD+. Residue F180 of ALD may participate in coenzyme specificity); Escherichia coli [Rodriguez-Zavala 2008]
- NAD+ (cofactor flexibility in the constricted active site plays a significant role in the mechanism of oxidation of lactaldehyde to lactate); Escherichia coli [Di Costanzo 2006]
- NAD+ (dependent on); Trypanosoma brucei, Trypanosoma cruzi, Leishmania major [Greig 2009]
- NAD+ (four NAD-binding sites per molecule of native enzyme); Escherichia coli [Baldoma 1987]
- NADP+; Scheffersomyces stipitis, Saccharolobus solfataricus [Watanabe 2008, Wolf 2016]

Metals and ions:
- Br- (activates); Saccharomyces cerevisiae [Inoue 1985]
- Cl- (activates); Saccharomyces cerevisiae [Inoue 1985]
- I- (activates); Saccharomyces cerevisiae [Inoue 1985]
- K+; Scheffersomyces stipitis [Watanabe 2008]

Activators (+):
- cysteine; Escherichia coli [Sridhara 1969]
- dithiothreitol (slight activation); Saccharomyces cerevisiae [Inoue 1985]
- glutathione; Escherichia coli [Sridhara 1969]
- glutathione (slight activation); Saccharomyces cerevisiae [Inoue 1985]

Inhibitors (-):
- iodoacetamide, Mn2+, Mg2+, Co2+, no effect at 5 mM; Saccharomyces cerevisiae [Inoue 1985]
- Ca2+; Saccharomyces cerevisiae [Inoue 1985]
- Ca2+ (50% inhibition at 5 mM); Escherichia coli [Baldoma 1987]
- Cu2+; Saccharomyces cerevisiae [Inoue 1985]
- Cu2+ (50% inhibition at 0.25 mM); Escherichia coli [Baldoma 1987]
- Cu2+ (85% inhibition at 0.1 mM); Escherichia coli [Sridhara 1969]
- glyceraldehyde (substrate inhibition); Escherichia coli [Baldoma 1987]
- glycolaldehyde (substrate inhibition); Escherichia coli [Baldoma 1987]
- Hg2+; Saccharomyces cerevisiae [Inoue 1985]
- iodacetamide; Methanocaldococcus jannaschii [Grochowski 2006]
- iodoacetate; Escherichia coli [Sridhara 1969]
- lactaldehyde (substrate inhibition); Escherichia coli [Baldoma 1987]
- methylglyoxal (substrate inhibition); Escherichia coli [Baldoma 1987]
- Mg2+; Escherichia coli [Rodriguez-Zavala 2008]
- Mg2+ (56% inhibition at 10 mM); Escherichia coli [Rodriguez-Zavala 2006]
- Mn2+ (50% inhibition at 10 mM); Escherichia coli [Baldoma 1987]
- N-ethylmaleimide; Saccharomyces cerevisiae, Methanocaldococcus jannaschii [Inoue 1985, Grochowski 2006]
- Ni2+; Saccharomyces cerevisiae [Inoue 1985]
- p-chloromercuribenzoate; Saccharomyces cerevisiae [Inoue 1985]
- p-hydroxymercuribenzoate (50% inhibition at 1.5 mM); Escherichia coli [Baldoma 1987]
- Zn2+ (50% inhibition at 0.4 mM); Escherichia coli [Baldoma 1987]

KM:
- Michaelis-Menten kinetics; Escherichia coli [Wu 2016b]
- 0.007 mM for NAD+ (mutant F180T); Escherichia coli [Rodriguez-Zavala 2008]
- 0.0078 mM for NADP+ (mutant F180T); Escherichia coli [Rodriguez-Zavala 2008]
- 0.04 mM for L-lactaldehyde; Escherichia coli [Baldoma 1987]
- 0.047 mM for NAD+ (wild-type); Escherichia coli [Rodriguez-Zavala 2008]
- 0.12 mM for NAD+ (+ L-lactaldehyde); Escherichia coli [Baldoma 1987]
- 0.14 mM for glycoaldehyde (100 mM H2NaPO4 pH 7.5, 100 mM NaCl, 20 mM 2-mercaptoethanol, 2 mM NAD+); Escherichia coli [Rodriguez-Zavala 2006]
- 0.15 mM for benzaldehyde (100 mM H2NaPO4 pH 7.5, 100 mM NaCl, 20 mM 2-mercaptoethanol, 2 mM NAD+); Escherichia coli [Rodriguez-Zavala 2006]
- 0.15 mM for L-glyceraldehyde; Escherichia coli [Baldoma 1987]
- 0.24 mM for propionaldehyde (100 mM H2NaPO4 pH 7.5, 100 mM NaCl, 20 mM 2-mercaptoethanol, 2 mM NAD+); Escherichia coli [Rodriguez-Zavala 2006]
- 0.25 mM for propionaldehyde (wild-type); Escherichia coli [Rodriguez-Zavala 2008]
- 0.26 mM for propionaldehyde (mutant F180T); Escherichia coli [Rodriguez-Zavala 2008]
- 0.28 mM for NAD+ (cosubstrate glycolaldehyde); Escherichia coli [Baldoma 1987]
- 0.284 mM for propionaldehyde (100 mM TES pH 7.5, 2.5 mM NAD+); Methanocaldococcus jannaschii [Grochowski 2006]
- 0.302 mM for D-Lactaldehyde (100 mM TES pH 7.5, 2.5 mM NAD+); Methanocaldococcus jannaschii [Grochowski 2006]
- 0.38 mM for glycolaldehyde; Escherichia coli [Baldoma 1987]
- 1 mM for methylglyoxal; Escherichia coli [Baldoma 1987]
- 1.27 mM for (S)-lactaldehyde (mutant N286H, pH 7.0, 37°C); Escherichia coli [Wu 2016a]
- 10 mM for L-lactaldehyde; Saccharomyces cerevisiae [Inoue 1985]
- 14.5 mM for (S)-lactaldehyde (wild-type, pH 7.0, 37°C); Escherichia coli [Wu 2016a]
- 15.2 mM for acetaldehyde (100 mM H2NaPO4 pH 7.5, 100 mM NaCl, 20 mM 2-mercaptoethanol, 2 mM NAD+); Escherichia coli [Rodriguez-Zavala 2006]
- 2.9 mM for NAD+; Saccharomyces cerevisiae [Inoue 1985]
- 3.5 mM for NAD+; Bacillus subtilis [Willetts 1970]
- 4.2 mM for L-lactaldehyde; Bacillus subtilis [Willetts 1970]
- 4.5 mM for phenylacetaldehyde (100 mM H2NaPO4 pH 7.5, 100 mM NaCl, 20 mM 2-mercaptoethanol, 2 mM NAD+); Escherichia coli [Rodriguez-Zavala 2006]
- 5.6 mM for D-Lactaldehyde; Bacillus subtilis [Willetts 1970]
- 5.8 mM for (S)-lactaldehyde (mutant N286H, pH 7.0, 37°C); Escherichia coli [Wu 2016a]
- 7.5 mM for (S)-lactaldehyde (mutant N286H, pH 7.0, 37°C); Escherichia coli [Wu 2016a]

kcat:
- 0.5 s-1 for phenylacetaldehyd (100 mM H2NaPO4 pH 7.5, 100 mM NaCl, 20 mM 2-mercaptoethanol, 2 mM NAD+); Escherichia coli [Rodriguez-Zavala 2006]
- 0.6 s-1 for acetaldehyde (100 mM H2NaPO4 pH 7.5, 100 mM NaCl, 20 mM 2-mercaptoethanol, 2 mM NAD+); Escherichia coli [Rodriguez-Zavala 2006]
- 0.9 s-1 for benzaldehyde (100 mM H2NaPO4 pH 7.5, 100 mM NaCl, 20 mM 2-mercaptoethanol, 2 mM NAD+); Escherichia coli [Rodriguez-Zavala 2006]
- 1.8 s-1 for propionaldehyde (100 mM H2NaPO4 pH 7.5, 100 mM NaCl, 20 mM 2-mercaptoethanol, 2 mM NAD+); Escherichia coli [Rodriguez-Zavala 2006]
- 1026 s-1 for (S)-lactaldehyde (mutant N286H, pH 7.0, 37°C); Escherichia coli [Wu 2016a]
- 1545 s-1 for (S)-lactaldehyde (mutant N286H, pH 7.0, 37°C); Escherichia coli [Wu 2016a]
- 18.3 s-1 for glycoaldehyde (100 mM H2NaPO4 pH 7.5, 100 mM NaCl, 20 mM 2-mercaptoethanol, 2 mM NAD+); Escherichia coli [Rodriguez-Zavala 2006]
- 1895 s-1 for (S)-lactaldehyde (mutant N286H, pH 7.0, 37°C); Escherichia coli [Wu 2016a]
- 2 s-1 for D-Lactaldehyde (100 mM TES pH 7.5, 2.5 mM NAD+); Methanocaldococcus jannaschii [Grochowski 2006]
- 3 s-1 for propionaldehyde (100 mM TES pH 7.5, 2.5 mM NAD+); Methanocaldococcus jannaschii [Grochowski 2006]
- 761.5 s-1 for (S)-lactaldehyde (wild-type, pH 7.0, 37°C); Escherichia coli [Wu 2016a]

kcat/KM:
- 206.1 mM-1 s-1 for (S)-lactaldehyde (mutant N286H, pH 7.0, 37°C); Escherichia coli [Wu 2016a]
- 326.8 mM-1 s-1 for (S)-lactaldehyde (mutant N286H, pH 7.0, 37°C); Escherichia coli [Wu 2016a]
- 52.5 mM-1 s-1 for (S)-lactaldehyde (wild-type, pH 7.0, 37°C); Escherichia coli [Wu 2016a]
- 808.1 mM-1 s-1 for (S)-lactaldehyde (mutant N286H, pH 7.0, 37°C); Escherichia coli [Wu 2016a]

Specific activity:
- 0.00048 µmol/min/mg (whole cell lysate); Trypanosoma cruzi [Greig 2009]
- 0.00051 µmol/min/mg (whole cell lysate); Leishmania major [Greig 2009]
- 0.00051 µmol/min/mg (whole cell lysate, procyclics); Trypanosoma brucei [Greig 2009]
- 0.355 µmol/min/mg (purified recombinant enzyme, S-lactaldehyde, NADP+); Scheffersomyces stipitis [Watanabe 2008]
- 0.392 µmol/min/mg; Saccharomyces cerevisiae [Inoue 1985]
- 0.6 µmol/min/mg (100 mM TES pH 7.5, 2.5 mM NAD+); Methanocaldococcus jannaschii [Grochowski 2006]
- 0.74 µmol/min/mg (purified recombinant enzyme, pH 7.0, 37°C, substrate (S)-lactaldehyde); Escherichia coli [Wu 2016b]
- 0.74 µmol/min/mg (wild-type, pH 7.0, 37°C); Escherichia coli [Wu 2016a]
- 1.18 µmol/min/mg (mutant N286H, pH 7.0, 37°C); Escherichia coli [Wu 2016a]
- 1.18 µmol/min/mg (purified recombinant mutant N286H, pH 7.0, 37°C, substrate (S)-lactaldehyde); Escherichia coli [Wu 2016b]
- 1.65 µmol/min/mg (purified recombinant enzyme, (S)-lactaldehyde, NADP+); Scheffersomyces stipitis [Watanabe 2008]
- 1.78 µmol/min/mg (mutant N286H, pH 7.0, 37°C); Escherichia coli [Wu 2016a]
- 1.78 µmol/min/mg (purified recombinant mutant N286E, pH 7.0, 37°C, substrate (S)-lactaldehyde); Escherichia coli [Wu 2016b]
- 11.5 µmol/min/mg (purified recombinant enzyme, glycolaldehyde, NAD+); Azotobacter vinelandii [Watanabe 2008]
- 17 µmol/min/mg (strain JA-102); Escherichia coli [Caballero 1983]
- 17.2 µmol/min/mg (purified recombinant enzyme, (S)-lactaldehyde, NAD+); Azotobacter vinelandii [Watanabe 2008]
- 2.1 µmol/min/mg (purified recombinant enzyme, R-lactaldehyde, NAD+); Scheffersomyces stipitis [Watanabe 2008]
- 2.18 µmol/min/mg (mutant N286H, pH 7.0, 37°C); Escherichia coli [Wu 2016a]
- 2.18 µmol/min/mg (purified recombinant mutant N286T, pH 7.0, 37°C, substrate (S)-lactaldehyde); Escherichia coli [Wu 2016b]
- 2.28 µmol/min/mg (purified recombinant enzyme, (R)-D-lactaldehyde, NAD+); Azotobacter vinelandii [Watanabe 2008]
- 3.64 µmol/min/mg (purified recombinant enzyme, S-lactaldehyde, NAD+); Scheffersomyces stipitis [Watanabe 2008]
- 4.28 µmol/min/mg (purified recombinant enzyme, glycolaldehyde, NAD+); Scheffersomyces stipitis [Watanabe 2008]
- 4.43 µmol/min/mg (purified recombinant enzyme, (R)-lactaldehyde, NAD+); Scheffersomyces stipitis [Watanabe 2008]
- 5.1 µmol/min/mg; Escherichia coli [Sridhara 1969]
- 6.4 µmol/min/mg (strain 3); Escherichia coli [Caballero 1983]
- 6.95 µmol/min/mg (purified recombinant enzyme, (S)-lactaldehyde, NAD+); Scheffersomyces stipitis [Watanabe 2008]
- 8.94 µmol/min/mg (purified recombinant enzyme, glycolaldehyde, NAD+); Scheffersomyces stipitis [Watanabe 2008]

Function:
- residue Asn286 of L-lactaldehyde dehydrogenase plays an important structure role to substrate identification, molecular structure modeling of wild-type enzyme and N286 mutants; Escherichia coli [Wu 2016b]
- metabolism (the enzyme catalyzes the last step in the degradation of L-fucose); Saccharolobus solfataricus [Wolf 2016]
- metabolism (the enzyme is involved in the non-phosphoryating L-rhamnose catabolic pathway); Aspergillus nidulans [MacCabe 2021a]
- physiological function (a loss-of-function mutation severely impairs L-rhamnose utilization); Aspergillus nidulans [MacCabe 2021b]
- physiological function (the enzyme catalyzes the last step in the degradation of L-fucose. The activity with L-lactaldehyde is fivefold increased in L-fucose adapted cells compared with D-glucose. Only poor conversion of D-lactaldehyde under both conditions is observed); Saccharolobus solfataricus [Wolf 2016]

Expression:
- up-regulated (expression is induced on L-rhamnose via the transcriptional activator RhaR. The relative contribution of RhaR to the induction of aldA is the same as that for its induction of the LraA-LraC and rhamnosidase genes); Aspergillus nidulans [MacCabe 2021b]

Localisation:
- mitochondrion; Scheffersomyces stipitis [Watanabe 2008]

Source tissue:
- no activity in the bloodstream stage of the parasite; Trypanosoma brucei [Greig 2009]
- cell culture; Escherichia coli, Methanocaldococcus jannaschii [Rodriguez-Zavala 2006, Grochowski 2006, Di Costanzo 2006]
- procyclic form; Trypanosoma brucei [Greig 2009]
- trypanosomoid form; Trypanosoma brucei, Trypanosoma cruzi, Leishmania major [Greig 2009]

Variants:
- calculated Gibbs free energy of protein-substrate interaction of enzyme mutants with D-glyceraldehyde as substrate; Escherichia coli [Wu 2016b]
- F180T (renders an enzyme with the ability to use NADP+. NADP+ activity is higher than that attained with NAD+. Exhibits a 16fold increase in the Vm/Km ratio with NAD+ as the coenzyme. Absence of Mg2+ inhibitory effect on F180T activity); Escherichia coli [Rodriguez-Zavala 2008]
- H449R (site-directed mutagenesis); Escherichia coli [Wu 2016b]
- L158Y (site-directed mutagenesis); Escherichia coli [Wu 2016b]
- N286A (site-directed mutagenesis); Escherichia coli [Wu 2016b]
- N286C (site-directed mutagenesis); Escherichia coli [Wu 2016b]
- N286D (site-directed mutagenesis); Escherichia coli [Wu 2016b]
- N286E (engineering of L-lactaldehyde dehydrogenase. Contrary to wild-type, mutant is able to oxidate glyceraldehyde); Escherichia coli [Wu 2016a]
- N286E (site-directed mutagenesis, the mutant shows altered substrate specificity compared to the wild-type enzyme and is able to oxidate glyceraldehyde and methylglyoxal); Escherichia coli [Wu 2016b]
- N286F (site-directed mutagenesis); Escherichia coli [Wu 2016b]
- N286G (site-directed mutagenesis); Escherichia coli [Wu 2016b]
- N286H (engineering of L-lactaldehyde dehydrogenase. Contrary to wild-type, mutant is able to oxidate glyceraldehyde); Escherichia coli [Wu 2016a]
- N286H (site-directed mutagenesis, the mutant shows altered substrate specificity compared to the wild-type enzyme and is able to oxidate glyceraldehyde and methylglyoxal, as well as acetaldehyde); Escherichia coli [Wu 2016b]
- N286I (site-directed mutagenesis); Escherichia coli [Wu 2016b]
- N286K (site-directed mutagenesis); Escherichia coli [Wu 2016b]
- N286L (site-directed mutagenesis); Escherichia coli [Wu 2016b]
- N286M (site-directed mutagenesis); Escherichia coli [Wu 2016b]
- N286P (site-directed mutagenesis); Escherichia coli [Wu 2016b]
- N286Q (site-directed mutagenesis); Escherichia coli [Wu 2016b]
- N286R (site-directed mutagenesis); Escherichia coli [Wu 2016b]
- N286S (site-directed mutagenesis); Escherichia coli [Wu 2016b]
- N286T (engineering of L-lactaldehyde dehydrogenase. Contrary to wild-type, mutant is able to oxidate glyceraldehyde. Compared to L-lactaldehyde, N286T has a one-third lower Km value to glyceraldehyde.); Escherichia coli [Wu 2016a]
- N286T (site-directed mutagenesis, the mutant shows altered substrate specificity compared to the wild-type enzyme and is able to oxidate glyceraldehyde and methylglyoxal, as well as acetaldehyde); Escherichia coli [Wu 2016b]
- N286V (site-directed mutagenesis); Escherichia coli [Wu 2016b]
- N286W (site-directed mutagenesis); Escherichia coli [Wu 2016b]
- N286Y (site-directed mutagenesis); Escherichia coli [Wu 2016b]

Subunits:
- x * 52200, recombinant enzyme, SDS-PAGE; Escherichia coli [Wu 2016b]
- monomer (1 * 55000, SDS-PAGE); Scheffersomyces stipitis [Watanabe 2008]
- tetramer (4 * 50000, crystal structure); Escherichia coli [Di Costanzo 2006]
- tetramer (4 * 51000, gel-filtration); Methanocaldococcus jannaschii [Grochowski 2006]
- tetramer (4 * 55000, SDS-PAGE); Escherichia coli [Baldoma 1987]
- tetramer (calculated from sequence, gel-filtration); Escherichia coli [Rodriguez-Zavala 2006]

Molecular weight:
- 100000 Da (sucrose density gradient centrifugation); Escherichia coli [Sridhara 1969]
- 180000 Da (gel-filtration); Methanocaldococcus jannaschii [Grochowski 2006]
- 210000 Da (gel-filtration); Escherichia coli [Rodriguez-Zavala 2006]
- 220000 Da (gel filtration); Escherichia coli [Baldoma 1987]
- 40000 Da (gel filtration, SDS-PAGE); Saccharomyces cerevisiae [Inoue 1985]
- 50000 Da (SDS-PAGE); Escherichia coli [Di Costanzo 2006]
- 51000 Da (SDS-PAGE); Methanocaldococcus jannaschii [Grochowski 2006]
- 55000 Da (4 * 55000, SDS-PAGE); Escherichia coli [Baldoma 1987]
- 55000 Da (SDS-PAGE); Scheffersomyces stipitis [Watanabe 2008]
- 70000 Da (gel filtration); Bacillus subtilis [Willetts 1970]

pH optimum:
- 10.3; Bacillus subtilis [Willetts 1970]
- 10.5-11; Escherichia coli [Sridhara 1969]
- 6.5; Saccharomyces cerevisiae [Inoue 1985]
- 7 (assay at); Escherichia coli [Wu 2016b]
- 9; Methanocaldococcus jannaschii [Grochowski 2006]

pH range:
- 7-10 (17% activity at pH 7.0, almost 100% activity at pH 10.0); Methanocaldococcus jannaschii [Grochowski 2006]
- 9.2-11.2 (pH 9.2: about 15% of maximum activity, pH 11.2: about 99% of maximum activity); Escherichia coli [Sridhara 1969]

Temperature optimum:
- 15 °C (recombinant mutant N286H); Escherichia coli [Wu 2016b]
- 25 °C (assay at); Escherichia coli [Caballero 1983]
- 40 °C (recombinant wild-type enzyme); Escherichia coli [Wu 2016b]
- 45 °C (recombinant mutants N286T and N286E); Escherichia coli [Wu 2016b]
- 60 °C; Saccharomyces cerevisiae [Inoue 1985]

Temperature range:
- rapid decline in activity above 60°C; Saccharomyces cerevisiae [Inoue 1985]

pH stability:
- 7.5 (4°C, stable); Saccharomyces cerevisiae [Inoue 1985]

Thermal stability:
- 100 °C (25% activity after 100°C for 10 min); Methanocaldococcus jannaschii [Grochowski 2006]
- 40-55 °C (purified recombinant wild-type enzyme is stable at 40°C after incubation for 1 h, but its stability decreases rapidly above 40°C. The mutants N286E and N286H show the same stability, decreasing rapidly above 40°C and exhibiting 20% and 40% of their maximum activity at 45°C, respectively. In contrast, mutant N286T is stable above 50°C and retains 60% of its maximum activity at 55°C after incubation for 1 h); Escherichia coli [Wu 2016b]
- 50 °C (pH 6.5, 10 min, 50% loss of activity); Saccharomyces cerevisiae [Inoue 1985]
- 55 °C (1 h, 70% residual activity for mutant N286T); Escherichia coli [Wu 2016a]
- 80 °C (86% activity after 80°C for 10 min); Methanocaldococcus jannaschii [Grochowski 2006]
- 90 °C (45% activity after 90°C for 10 min); Methanocaldococcus jannaschii [Grochowski 2006]

Stability:
- dialysis in absence of EDTA and beta-mercaptoethanol: complete loss of activity; Escherichia coli [Sridhara 1969]
- purified enzyme is extremely unstable, reactivation with halide ions e.g. Cl-, I-, Br-; Saccharomyces cerevisiae [Inoue 1985]

Storage:
- -20°C, 100 mM H2NaPO4, pH 7.5, 100 mM NaCl,0.025% 2-mercaptoethanol, 50% glycerol, stable for 6 months; Escherichia coli [Rodriguez-Zavala 2008]
- -20°C, pH 7.5, purified enzyme is extremely unstable, almost completely inactivated, reactivation with halide ions Cl-, I-, Br-; Saccharomyces cerevisiae [Inoue 1985]

References:
[Hacking 1976] Hacking, A.J.; Lin, E.C.C. Disruption of the fucose pathway as a consequence of genetic adaptation to propanediol as a carbon source in Escherichia coli (1976), J. Bacteriol., 126, 1166-1172.
[Cocks 1974] Cocks, G.T.; Aguilar, J.; Lin, E.C.C. Evolution of L-1,2-propanediol catabolism in Escherichia coli by recruitment of enzymes for L-fucose and L-lactate metabolism (1974), J. Bacteriol., 118, 83-88.
[Caballero 1983] Caballero, E.; Baldoma, L.; Ros, J.; Boronat, A.; Aguilar, J. Identification of lactaldehyde dehydrogenase and glycolaldehyde dehydrogenase as functions of the same protein in Escherichia coli (1983), J. Biol. Chem., 258, 7788-7792.
[Inoue 1985] Inoue, Y.; Watanabe, K.; Shimosaka, M.; Saikusa, T.; Fukuda, Y.; Murata, K.; Kimura, A. Metabolism of 2-oxoaldehydes in yeasts. Purification and characterization of lactaldehyde dehydrogenase from Saccharomyces cerevisiae (1985), Eur. J. Biochem., 153, 243-247.
[Baldoma 1987] Baldoma, L.; Aguilar, J. Involvement of lactaldehyde dehydrogenase in several metabolic pathways of Escherichia coli K12 (1987), J. Biol. Chem., 262, 13991-13996.
[Baldoma 1988] Baldoma, L.; Aguilar, J. Metabolism of L-fucose and L-rhamnose in Escherichia coli: aerobic-anaerobic regulation of L-lactaldehyde dissimilation (1988), J. Bacteriol., 170, 416-421.
[Sridhara 1969] Sridhara, S.; Wu, T.T. Purification and properties of lactaldehyde dehydrogenase from Escherichia coli (1969), J. Biol. Chem., 244, 5233-5238.
[Willetts 1970] Willetts, A.J.; Turner, J.M. Threonine metabolism in a strain of Bacillus subtilis: enzymic oxidation of the intermediate DL-lactaldehyde (1970), Biochim. Biophys. Acta, 222, 234-236.
[Rodriguez-Zavala 2006] Rodriguez-Zavala, J.S.; Allali-Hassani, A.; Weiner, H. Characterization of E. coli tetrameric aldehyde dehydrogenases with atypical properties compared to other aldehyde dehydrogenases (2006), Protein Sci., 15, 1387-1396.
[Grochowski 2006] Grochowski, L.L.; Xu, H.; White, R.H. Identification of lactaldehyde dehydrogenase in Methanocaldococcus jannaschii and its involvement in production of lactate for F420 biosynthesis (2006), J. Bacteriol., 188, 2836-2844.
[Di Costanzo 2006] Di Costanzo, L.; Gomez, G.A.; Christianson, D.W. Crystal structure of lactaldehyde dehydrogenase from Escherichia coli and inferences regarding substrate and cofactor specificity (2006), J. Mol. Biol., 366, 481-493.
[Greig 2009] Greig, N.; Wyllie, S.; Patterson, S.; Fairlamb, A.H. A comparative study of methylglyoxal metabolism in trypanosomatids (2009), FEBS J., 276, 376-386.
[Rodriguez-Zavala 2008] Rodriguez-Zavala, J.S. Enhancement of coenzyme binding by a single point mutation at the coenzyme binding domain of E. coli lactaldehyde dehydrogenase (2008), Protein Sci., 17, 563-570.
[Watanabe 2008] Watanabe, S.; Piyanart, S.; Makino, K. Metabolic fate of L-lactaldehyde derived from an alternative L-rhamnose pathway (2008), FEBS J., 275, 5139-5149.
[Wu 2016a] Wu, X.; Xu, L.; Yan, M. A new NAD(+)-dependent glyceraldehyde dehydrogenase obtained by rational design of l-lactaldehyde dehydrogenase from Escherichia coli (2016), Biosci. Biotechnol. Biochem., 80, 2306-2310.
[Wu 2016b] Wu, X.; Xu, L.; Yan, M. A new NAD+-dependent glyceraldehyde dehydrogenase obtained by rational design of l-lactaldehyde dehydrogenase from Escherichia coli (2016), Biosci. Biotechnol. Biochem., 80, 2306-2310 .
[Wolf 2016] Wolf, J.; Stark, H.; Fafenrot, K.; Albersmeier, A.; Pham, T.K.; Mueller, K.B.; Meyer, B.H.; Hoffmann, L.; Shen, L.; Albaum, S.P.; Kouril, T.; Schmidt-Hohagen, K.; Neumann-Schaal, M.; Braesen, C.; Kalinowski, J.; Wright, P.C.; Albers, S.V.; Schomburg, D.; Siebers, B. A systems biology approach reveals major metabolic changes in the thermoacidophilic archaeon Sulfolobus solfataricus in response to the carbon source L-fucose versus D-glucose (2016), Mol. Microbiol., 102, 882-908 .
[MacCabe 2021a] MacCabe, A.; Sanmartin, G.; Orejas, M. Identification of the genes encoding the catalytic steps corresponding to LRA4 (l-2-keto-3-deoxyrhamnonate aldolase) and L-lactaldehyde dehydrogenase in Aspergillus nidulans evidence for involvement of the loci AN9425/lraD and AN0544/aldA in the L-rhamnose catabolic pathway (2021), Environ. Microbiol., 23, 2420-2432 .
[MacCabe 2021b] MacCabe,A.; Sanmartin, G.; Orejas, M. Identification of the genes encoding the catalytic steps corresponding to LRA4 (l-2-keto-3-deoxyrhamnonate aldolase) and L-lactaldehyde dehydrogenase in Aspergillus nidulans evidence for involvement of the loci AN9425/lraD and AN0544/aldA in the l-rhamnose catabolic pathway (2021), Environ. Microbiol., 2021, 2420-2432 .